# Verekitug (USAN/INN)
KEGG drug D12973

Properties
  Formula: C6390H9904N1708O2004S42
  Exact mass: 143975.3854
  Mol weight: 144064.06
  Type: Peptide Monoclonal antibody
  Sequence: (Heavy chain) EVQLLESGGG LVQPGGSLRL SCAASGFTFR SSAMHWVRQA PGKGLKWVSS VSGSGAGTYY ADSVKGRFTI SRDNPKNTLY LQMNSLRAED TAVYYCVKEG GSRGFDYWGQ GTLVTVSSAS TKGPSVFPLA PSSKSTSGGT AALGCLVKDY FPEPVTVSWN SGALTSGVHT FPAVLQSSGL YSLSSVVTVP SSSLGTQTYI CNVNHKPSNT KVDKKVEPKS CDKTHTCPPC PAPELLGGPS VFLFPPKPKD TLMISRTPEV TCVVVDVSHE DPEVKFNWYV DGVEVHNAKT KPREEQYNST YRVVSVLTVL HQDWLNGKEY KCKVSNKALP APIEKTISKA KGQPREPQVY TLPPSRDELT KNQVSLTCLV KGFYPSDIAV EWESNGQPEN NYKTTPPVLD SDGSFFLYSK LTVDKSRWQQ GNVFSCSVMH EALHNHYTQK SLSLSPGK (Light chain) DIQMTQSPSS LSASVGDRVT ITCRASQDIS NYLAWFQQKP GKAPKSLIYT ASSLQSGVPS KFSGSGSGTD FTLTISSLQP EDFATYYCQQ YNLYPPTFGQ GTKVEIKRTV AAPSVFIFPP SDEQLKSGTA SVVCLLNNFY PREAKVQWKV DNALQSGNSQ ESVTEQDSKD STYSLSSTLT LSKADYEKHK VYACEVTHQG LSSPVTKSFN RGEC (Disulfide bridge: H22-H96, H145-H201, H221-L214, H227-H'227, H230-H'230, H262-H322, H'22-H'96, H'221-L'214, H'262-H'322, H'145-H'201, L23-L88, L134-L194, L'23-L'88, L'134-L'194)

Efficacy
  Anti-inflammatory

Targets
  CRLF2 (TSLPR)

Pathways of the targets
  Cytokine-cytokine receptor interaction (hsa04060)
  JAK-STAT signaling pathway (hsa04630)

Classification
  Target-based classification of drugs > Cytokines and receptors > Cytokine receptors > Interleukin receptors > CRLF2 (TSLPR)

Comment
  Treatment of asthma and inflammatory diseases

Cross-references
  CAS: 2768386-15-6
  PubChem: 503268993
